Relations of Homo sapiens PGBP in Comparative Toxicogenomics Database, through Pathway Commons

PGBP is affected by benzo[a]pyrene [PMID 27901495]; valproic acid [PMID 29154799].